Organism: Homo sapiens
Source: CORUM
Cell line: HEK-293 cells
Purification: coimmunoprecipitation
Reference: PMID 23027611

Subunits (2):
- NF1 (neurofibromin 1): Neurofibromin
- HTR6 (5-hydroxytryptamine receptor 6): 5-hydroxytryptamine receptor 6

Complex: HTR6-NF1 complex
Functions: G protein-coupled receptor signaling pathway; serotonin receptor signaling pathway
